Phosphatidylglycerol biosynthesis in Mycoplasmoides genitalium (strain ATCC 33530 / DSM 19775 / NCTC 10195 / G37) (Mycoplasma genitalium)

Class: Phospholipid metabolism

Sub-pathway: phosphatidylglycerol from CDP-diacylglycerol
Step 1 of 2: CDP-diacylglycerol--glycerol-3-phosphate 3-phosphatidyltransferase, gene pgsA (MG114), UniProt P47360, EC 2.7.8.5
  a CDP-1,2-diacyl-sn-glycerol + sn-glycerol 3-phosphate = a 1,2-diacyl-sn-glycero-3-phospho-(1'-sn-glycero-3'-phosphate) + CMP + H(+) [RHEA:12593]
  Location: Cell membrane; Multi-pass membrane protein
